STARD5, StAR-related lipid transfer (START) domain containing 5 (Homo sapiens)

Lipid-related gene in the LIPID MAPS Proteome Database (LMP000368). Gene ID 80765. UniProt Q9NSY2.

Synonyms: -
Alternate names: stAR-related lipid transfer protein 5; START domain containing 5; START domain-containing protein 5
Map Location: 15q26
Summary: Cholesterol homeostasis is regulated, at least in part, by sterol regulatory element (SRE)-binding proteins (e.g., SREBP1; MIM 184756) and by liver X receptors (e.g., LXRA; MIM 602423). Upon sterol depletion, LXRs are inactive and SREBPs are cleaved, after which they bind promoter SREs and activate genes involved in cholesterol biosynthesis and uptake. Sterol transport is mediated by vesicles or by soluble protein carriers, such as steroidogenic acute regulatory protein (STAR; MIM 600617). STAR is homologous to a family of proteins containing a 200- to 210-amino acid STAR-related lipid transfer (START) domain, including STARD5 (Soccio et al., 2002 [PubMed 12011452]).[supplied by OMIM, Mar 2008]
Function: May be involved in the intracellular transport of sterols or other lipids. May bind cholesterol or other sterols (By similarity).
Similarity: Contains 1 START domain. {ECO
Reactome pathways: Metabolism; Metabolism of lipids and lipoproteins; Metabolism of steroid hormones and vitamin D; Pregnenolone biosynthesis
GO function: lipid binding (IEA)
GO process: C21-steroid hormone biosynthetic process (TAS); lipid transport (IEA); small molecule metabolic process (TAS); steroid metabolic process (TAS)
GO component: cytosol (TAS)
Domains: START-like domain; START_lipid-bd_dom